trichostatin A (part 17 of 20)
Homo sapiens, Comparative Toxicogenomics Database, MeSH C012589

- [NOG protein co-treated with trichostatin A co-treated with dorsomorphin co-treated with 4-(5-benzo(1,3)dioxol-5-yl-4-pyridin-2-yl-1H-imidazol-2-yl)benzamide] results in increased expression of PDE4DIP mRNA (PMID 27188386)
- [NOG protein co-treated with trichostatin A co-treated with dorsomorphin co-treated with 4-(5-benzo(1,3)dioxol-5-yl-4-pyridin-2-yl-1H-imidazol-2-yl)benzamide] results in increased expression of PDE4D mRNA (PMID 27188386)
- [NOG protein co-treated with trichostatin A co-treated with dorsomorphin co-treated with 4-(5-benzo(1,3)dioxol-5-yl-4-pyridin-2-yl-1H-imidazol-2-yl)benzamide] results in increased expression of PDGFA mRNA (PMID 27188386)
- [NOG protein co-treated with trichostatin A co-treated with dorsomorphin co-treated with 4-(5-benzo(1,3)dioxol-5-yl-4-pyridin-2-yl-1H-imidazol-2-yl)benzamide] results in increased expression of PDGFC mRNA (PMID 27188386)
- [NOG protein co-treated with trichostatin A co-treated with dorsomorphin co-treated with 4-(5-benzo(1,3)dioxol-5-yl-4-pyridin-2-yl-1H-imidazol-2-yl)benzamide] results in increased expression of PDGFRA mRNA (PMID 27188386)
- [NOG protein co-treated with trichostatin A co-treated with dorsomorphin co-treated with 4-(5-benzo(1,3)dioxol-5-yl-4-pyridin-2-yl-1H-imidazol-2-yl)benzamide] results in increased expression of PDIA5 mRNA (PMID 27188386)
- [NOG protein co-treated with trichostatin A co-treated with dorsomorphin co-treated with 4-(5-benzo(1,3)dioxol-5-yl-4-pyridin-2-yl-1H-imidazol-2-yl)benzamide] results in increased expression of PDK1 mRNA (PMID 27188386)
- [NOG protein co-treated with trichostatin A co-treated with dorsomorphin co-treated with 4-(5-benzo(1,3)dioxol-5-yl-4-pyridin-2-yl-1H-imidazol-2-yl)benzamide] results in increased expression of PDLIM1 mRNA (PMID 27188386)
- [NOG protein co-treated with trichostatin A co-treated with dorsomorphin co-treated with 4-(5-benzo(1,3)dioxol-5-yl-4-pyridin-2-yl-1H-imidazol-2-yl)benzamide] results in increased expression of PDPN mRNA (PMID 27188386)
- [NOG protein co-treated with trichostatin A co-treated with dorsomorphin co-treated with 4-(5-benzo(1,3)dioxol-5-yl-4-pyridin-2-yl-1H-imidazol-2-yl)benzamide] results in increased expression of PDYN mRNA (PMID 27188386)
- [NOG protein co-treated with trichostatin A co-treated with dorsomorphin co-treated with 4-(5-benzo(1,3)dioxol-5-yl-4-pyridin-2-yl-1H-imidazol-2-yl)benzamide] results in increased expression of PDZRN3 mRNA (PMID 27188386)
- [NOG protein co-treated with trichostatin A co-treated with dorsomorphin co-treated with 4-(5-benzo(1,3)dioxol-5-yl-4-pyridin-2-yl-1H-imidazol-2-yl)benzamide] results in increased expression of PELI1 mRNA (PMID 27188386)
- [NOG protein co-treated with trichostatin A co-treated with dorsomorphin co-treated with 4-(5-benzo(1,3)dioxol-5-yl-4-pyridin-2-yl-1H-imidazol-2-yl)benzamide] results in increased expression of PERP mRNA (PMID 27188386)
- [NOG protein co-treated with trichostatin A co-treated with dorsomorphin co-treated with 4-(5-benzo(1,3)dioxol-5-yl-4-pyridin-2-yl-1H-imidazol-2-yl)benzamide] results in increased expression of PFKP mRNA (PMID 27188386)
- [NOG protein co-treated with trichostatin A co-treated with dorsomorphin co-treated with 4-(5-benzo(1,3)dioxol-5-yl-4-pyridin-2-yl-1H-imidazol-2-yl)benzamide] results in increased expression of PFN2 mRNA (PMID 27188386)
- [NOG protein co-treated with trichostatin A co-treated with dorsomorphin co-treated with 4-(5-benzo(1,3)dioxol-5-yl-4-pyridin-2-yl-1H-imidazol-2-yl)benzamide] results in increased expression of PGM1 mRNA (PMID 27188386)
- [NOG protein co-treated with trichostatin A co-treated with dorsomorphin co-treated with 4-(5-benzo(1,3)dioxol-5-yl-4-pyridin-2-yl-1H-imidazol-2-yl)benzamide] results in increased expression of PGM2L1 mRNA (PMID 27188386)
- [NOG protein co-treated with trichostatin A co-treated with dorsomorphin co-treated with 4-(5-benzo(1,3)dioxol-5-yl-4-pyridin-2-yl-1H-imidazol-2-yl)benzamide] results in increased expression of PHF11 mRNA (PMID 27188386)
- [NOG protein co-treated with trichostatin A co-treated with dorsomorphin co-treated with 4-(5-benzo(1,3)dioxol-5-yl-4-pyridin-2-yl-1H-imidazol-2-yl)benzamide] results in increased expression of PHLDA1 mRNA (PMID 27188386)
- [NOG protein co-treated with trichostatin A co-treated with dorsomorphin co-treated with 4-(5-benzo(1,3)dioxol-5-yl-4-pyridin-2-yl-1H-imidazol-2-yl)benzamide] results in increased expression of PHLDA2 mRNA (PMID 27188386)
- [NOG protein co-treated with trichostatin A co-treated with dorsomorphin co-treated with 4-(5-benzo(1,3)dioxol-5-yl-4-pyridin-2-yl-1H-imidazol-2-yl)benzamide] results in increased expression of PIM1 mRNA (PMID 27188386)
- [NOG protein co-treated with trichostatin A co-treated with dorsomorphin co-treated with 4-(5-benzo(1,3)dioxol-5-yl-4-pyridin-2-yl-1H-imidazol-2-yl)benzamide] results in increased expression of PITX2 mRNA (PMID 27188386)
- [NOG protein co-treated with trichostatin A co-treated with dorsomorphin co-treated with 4-(5-benzo(1,3)dioxol-5-yl-4-pyridin-2-yl-1H-imidazol-2-yl)benzamide] results in increased expression of PKDCC mRNA (PMID 27188386)
- [NOG protein co-treated with trichostatin A co-treated with dorsomorphin co-treated with 4-(5-benzo(1,3)dioxol-5-yl-4-pyridin-2-yl-1H-imidazol-2-yl)benzamide] results in increased expression of PKIB mRNA (PMID 27188386)
- [NOG protein co-treated with trichostatin A co-treated with dorsomorphin co-treated with 4-(5-benzo(1,3)dioxol-5-yl-4-pyridin-2-yl-1H-imidazol-2-yl)benzamide] results in increased expression of PKM mRNA (PMID 27188386)
- [NOG protein co-treated with trichostatin A co-treated with dorsomorphin co-treated with 4-(5-benzo(1,3)dioxol-5-yl-4-pyridin-2-yl-1H-imidazol-2-yl)benzamide] results in increased expression of PKP2 mRNA (PMID 27188386)
- [NOG protein co-treated with trichostatin A co-treated with dorsomorphin co-treated with 4-(5-benzo(1,3)dioxol-5-yl-4-pyridin-2-yl-1H-imidazol-2-yl)benzamide] results in increased expression of PLA2G2A mRNA (PMID 27188386)
- [NOG protein co-treated with trichostatin A co-treated with dorsomorphin co-treated with 4-(5-benzo(1,3)dioxol-5-yl-4-pyridin-2-yl-1H-imidazol-2-yl)benzamide] results in increased expression of PLA2G4A mRNA (PMID 27188386)
- [NOG protein co-treated with trichostatin A co-treated with dorsomorphin co-treated with 4-(5-benzo(1,3)dioxol-5-yl-4-pyridin-2-yl-1H-imidazol-2-yl)benzamide] results in increased expression of PLA2G7 mRNA (PMID 27188386)
- [NOG protein co-treated with trichostatin A co-treated with dorsomorphin co-treated with 4-(5-benzo(1,3)dioxol-5-yl-4-pyridin-2-yl-1H-imidazol-2-yl)benzamide] results in increased expression of PLAAT1 mRNA (PMID 27188386)
- [NOG protein co-treated with trichostatin A co-treated with dorsomorphin co-treated with 4-(5-benzo(1,3)dioxol-5-yl-4-pyridin-2-yl-1H-imidazol-2-yl)benzamide] results in increased expression of PLAT mRNA (PMID 27188386)
- [NOG protein co-treated with trichostatin A co-treated with dorsomorphin co-treated with 4-(5-benzo(1,3)dioxol-5-yl-4-pyridin-2-yl-1H-imidazol-2-yl)benzamide] results in increased expression of PLAU mRNA (PMID 27188386)
- [NOG protein co-treated with trichostatin A co-treated with dorsomorphin co-treated with 4-(5-benzo(1,3)dioxol-5-yl-4-pyridin-2-yl-1H-imidazol-2-yl)benzamide] results in increased expression of PLCE1 mRNA (PMID 27188386)
- [NOG protein co-treated with trichostatin A co-treated with dorsomorphin co-treated with 4-(5-benzo(1,3)dioxol-5-yl-4-pyridin-2-yl-1H-imidazol-2-yl)benzamide] results in increased expression of PLCXD3 mRNA (PMID 27188386)
- [NOG protein co-treated with trichostatin A co-treated with dorsomorphin co-treated with 4-(5-benzo(1,3)dioxol-5-yl-4-pyridin-2-yl-1H-imidazol-2-yl)benzamide] results in increased expression of PLEKHA8 mRNA (PMID 27188386)
- [NOG protein co-treated with trichostatin A co-treated with dorsomorphin co-treated with 4-(5-benzo(1,3)dioxol-5-yl-4-pyridin-2-yl-1H-imidazol-2-yl)benzamide] results in increased expression of PLK2 mRNA (PMID 27188386)
- [NOG protein co-treated with trichostatin A co-treated with dorsomorphin co-treated with 4-(5-benzo(1,3)dioxol-5-yl-4-pyridin-2-yl-1H-imidazol-2-yl)benzamide] results in increased expression of PLOD2 mRNA (PMID 27188386)
- [NOG protein co-treated with trichostatin A co-treated with dorsomorphin co-treated with 4-(5-benzo(1,3)dioxol-5-yl-4-pyridin-2-yl-1H-imidazol-2-yl)benzamide] results in increased expression of PLP1 mRNA (PMID 27188386)
- [NOG protein co-treated with trichostatin A co-treated with dorsomorphin co-treated with 4-(5-benzo(1,3)dioxol-5-yl-4-pyridin-2-yl-1H-imidazol-2-yl)benzamide] results in increased expression of PLPP2 mRNA (PMID 27188386)
- [NOG protein co-treated with trichostatin A co-treated with dorsomorphin co-treated with 4-(5-benzo(1,3)dioxol-5-yl-4-pyridin-2-yl-1H-imidazol-2-yl)benzamide] results in increased expression of PLS3 mRNA (PMID 27188386)
- [NOG protein co-treated with trichostatin A co-treated with dorsomorphin co-treated with 4-(5-benzo(1,3)dioxol-5-yl-4-pyridin-2-yl-1H-imidazol-2-yl)benzamide] results in increased expression of PLSCR1 mRNA (PMID 27188386)
- [NOG protein co-treated with trichostatin A co-treated with dorsomorphin co-treated with 4-(5-benzo(1,3)dioxol-5-yl-4-pyridin-2-yl-1H-imidazol-2-yl)benzamide] results in increased expression of PLXNA2 mRNA (PMID 27188386)
- [NOG protein co-treated with trichostatin A co-treated with dorsomorphin co-treated with 4-(5-benzo(1,3)dioxol-5-yl-4-pyridin-2-yl-1H-imidazol-2-yl)benzamide] results in increased expression of POLR3G mRNA (PMID 27188386)
- [NOG protein co-treated with trichostatin A co-treated with dorsomorphin co-treated with 4-(5-benzo(1,3)dioxol-5-yl-4-pyridin-2-yl-1H-imidazol-2-yl)benzamide] results in increased expression of POSTN mRNA (PMID 27188386)
- [NOG protein co-treated with trichostatin A co-treated with dorsomorphin co-treated with 4-(5-benzo(1,3)dioxol-5-yl-4-pyridin-2-yl-1H-imidazol-2-yl)benzamide] results in increased expression of POU5F1B mRNA (PMID 27188386)
- [NOG protein co-treated with trichostatin A co-treated with dorsomorphin co-treated with 4-(5-benzo(1,3)dioxol-5-yl-4-pyridin-2-yl-1H-imidazol-2-yl)benzamide] results in increased expression of POU5F1P3 mRNA (PMID 27188386)
- [NOG protein co-treated with trichostatin A co-treated with dorsomorphin co-treated with 4-(5-benzo(1,3)dioxol-5-yl-4-pyridin-2-yl-1H-imidazol-2-yl)benzamide] results in increased expression of POU5F1P4 mRNA (PMID 27188386)
- [NOG protein co-treated with trichostatin A co-treated with dorsomorphin co-treated with 4-(5-benzo(1,3)dioxol-5-yl-4-pyridin-2-yl-1H-imidazol-2-yl)benzamide] results in increased expression of PPARGC1B mRNA (PMID 27188386)
- [NOG protein co-treated with trichostatin A co-treated with dorsomorphin co-treated with 4-(5-benzo(1,3)dioxol-5-yl-4-pyridin-2-yl-1H-imidazol-2-yl)benzamide] results in increased expression of PPIB mRNA (PMID 27188386)
- [NOG protein co-treated with trichostatin A co-treated with dorsomorphin co-treated with 4-(5-benzo(1,3)dioxol-5-yl-4-pyridin-2-yl-1H-imidazol-2-yl)benzamide] results in increased expression of PPIC mRNA (PMID 27188386)
- [NOG protein co-treated with trichostatin A co-treated with dorsomorphin co-treated with 4-(5-benzo(1,3)dioxol-5-yl-4-pyridin-2-yl-1H-imidazol-2-yl)benzamide] results in increased expression of PPM1H mRNA (PMID 27188386)
- [NOG protein co-treated with trichostatin A co-treated with dorsomorphin co-treated with 4-(5-benzo(1,3)dioxol-5-yl-4-pyridin-2-yl-1H-imidazol-2-yl)benzamide] results in increased expression of PPM1K mRNA (PMID 27188386)
- [NOG protein co-treated with trichostatin A co-treated with dorsomorphin co-treated with 4-(5-benzo(1,3)dioxol-5-yl-4-pyridin-2-yl-1H-imidazol-2-yl)benzamide] results in increased expression of PPP1R3B mRNA (PMID 27188386)
- [NOG protein co-treated with trichostatin A co-treated with dorsomorphin co-treated with 4-(5-benzo(1,3)dioxol-5-yl-4-pyridin-2-yl-1H-imidazol-2-yl)benzamide] results in increased expression of PPP1R3D mRNA (PMID 27188386)
- [NOG protein co-treated with trichostatin A co-treated with dorsomorphin co-treated with 4-(5-benzo(1,3)dioxol-5-yl-4-pyridin-2-yl-1H-imidazol-2-yl)benzamide] results in increased expression of PPP2R1B mRNA (PMID 27188386)
- [NOG protein co-treated with trichostatin A co-treated with dorsomorphin co-treated with 4-(5-benzo(1,3)dioxol-5-yl-4-pyridin-2-yl-1H-imidazol-2-yl)benzamide] results in increased expression of PPP2R2A mRNA (PMID 27188386)
- [NOG protein co-treated with trichostatin A co-treated with dorsomorphin co-treated with 4-(5-benzo(1,3)dioxol-5-yl-4-pyridin-2-yl-1H-imidazol-2-yl)benzamide] results in increased expression of PPP2R5C mRNA (PMID 27188386)
- [NOG protein co-treated with trichostatin A co-treated with dorsomorphin co-treated with 4-(5-benzo(1,3)dioxol-5-yl-4-pyridin-2-yl-1H-imidazol-2-yl)benzamide] results in increased expression of PRAG1 mRNA (PMID 27188386)
- [NOG protein co-treated with trichostatin A co-treated with dorsomorphin co-treated with 4-(5-benzo(1,3)dioxol-5-yl-4-pyridin-2-yl-1H-imidazol-2-yl)benzamide] results in increased expression of PRCP mRNA (PMID 27188386)
- [NOG protein co-treated with trichostatin A co-treated with dorsomorphin co-treated with 4-(5-benzo(1,3)dioxol-5-yl-4-pyridin-2-yl-1H-imidazol-2-yl)benzamide] results in increased expression of PRDM1 mRNA (PMID 27188386)
- [NOG protein co-treated with trichostatin A co-treated with dorsomorphin co-treated with 4-(5-benzo(1,3)dioxol-5-yl-4-pyridin-2-yl-1H-imidazol-2-yl)benzamide] results in increased expression of PRELP mRNA (PMID 27188386)
- [NOG protein co-treated with trichostatin A co-treated with dorsomorphin co-treated with 4-(5-benzo(1,3)dioxol-5-yl-4-pyridin-2-yl-1H-imidazol-2-yl)benzamide] results in increased expression of PREX1 mRNA (PMID 27188386)
- [NOG protein co-treated with trichostatin A co-treated with dorsomorphin co-treated with 4-(5-benzo(1,3)dioxol-5-yl-4-pyridin-2-yl-1H-imidazol-2-yl)benzamide] results in increased expression of PRKAR1A mRNA (PMID 27188386)
- [NOG protein co-treated with trichostatin A co-treated with dorsomorphin co-treated with 4-(5-benzo(1,3)dioxol-5-yl-4-pyridin-2-yl-1H-imidazol-2-yl)benzamide] results in increased expression of PRKCA mRNA (PMID 27188386)
- [NOG protein co-treated with trichostatin A co-treated with dorsomorphin co-treated with 4-(5-benzo(1,3)dioxol-5-yl-4-pyridin-2-yl-1H-imidazol-2-yl)benzamide] results in increased expression of PRKCE mRNA (PMID 27188386)
- [NOG protein co-treated with trichostatin A co-treated with dorsomorphin co-treated with 4-(5-benzo(1,3)dioxol-5-yl-4-pyridin-2-yl-1H-imidazol-2-yl)benzamide] results in increased expression of PRKCH mRNA (PMID 27188386)
- [NOG protein co-treated with trichostatin A co-treated with dorsomorphin co-treated with 4-(5-benzo(1,3)dioxol-5-yl-4-pyridin-2-yl-1H-imidazol-2-yl)benzamide] results in increased expression of PRNP mRNA (PMID 27188386)
- [NOG protein co-treated with trichostatin A co-treated with dorsomorphin co-treated with 4-(5-benzo(1,3)dioxol-5-yl-4-pyridin-2-yl-1H-imidazol-2-yl)benzamide] results in increased expression of PRRC2C mRNA (PMID 27188386)
- [NOG protein co-treated with trichostatin A co-treated with dorsomorphin co-treated with 4-(5-benzo(1,3)dioxol-5-yl-4-pyridin-2-yl-1H-imidazol-2-yl)benzamide] results in increased expression of PRRG1 mRNA (PMID 27188386)
- [NOG protein co-treated with trichostatin A co-treated with dorsomorphin co-treated with 4-(5-benzo(1,3)dioxol-5-yl-4-pyridin-2-yl-1H-imidazol-2-yl)benzamide] results in increased expression of PRSS12 mRNA (PMID 27188386)
- [NOG protein co-treated with trichostatin A co-treated with dorsomorphin co-treated with 4-(5-benzo(1,3)dioxol-5-yl-4-pyridin-2-yl-1H-imidazol-2-yl)benzamide] results in increased expression of PRSS8 mRNA (PMID 27188386)
- [NOG protein co-treated with trichostatin A co-treated with dorsomorphin co-treated with 4-(5-benzo(1,3)dioxol-5-yl-4-pyridin-2-yl-1H-imidazol-2-yl)benzamide] results in increased expression of PTEN mRNA (PMID 27188386)
- [NOG protein co-treated with trichostatin A co-treated with dorsomorphin co-treated with 4-(5-benzo(1,3)dioxol-5-yl-4-pyridin-2-yl-1H-imidazol-2-yl)benzamide] results in increased expression of PTN mRNA (PMID 27188386)
- [NOG protein co-treated with trichostatin A co-treated with dorsomorphin co-treated with 4-(5-benzo(1,3)dioxol-5-yl-4-pyridin-2-yl-1H-imidazol-2-yl)benzamide] results in increased expression of PTPRE mRNA (PMID 27188386)
- [NOG protein co-treated with trichostatin A co-treated with dorsomorphin co-treated with 4-(5-benzo(1,3)dioxol-5-yl-4-pyridin-2-yl-1H-imidazol-2-yl)benzamide] results in increased expression of PWWP2B mRNA (PMID 27188386)
- [NOG protein co-treated with trichostatin A co-treated with dorsomorphin co-treated with 4-(5-benzo(1,3)dioxol-5-yl-4-pyridin-2-yl-1H-imidazol-2-yl)benzamide] results in increased expression of PYGL mRNA (PMID 27188386)
- [NOG protein co-treated with trichostatin A co-treated with dorsomorphin co-treated with 4-(5-benzo(1,3)dioxol-5-yl-4-pyridin-2-yl-1H-imidazol-2-yl)benzamide] results in increased expression of QKI mRNA (PMID 27188386)
- [NOG protein co-treated with trichostatin A co-treated with dorsomorphin co-treated with 4-(5-benzo(1,3)dioxol-5-yl-4-pyridin-2-yl-1H-imidazol-2-yl)benzamide] results in increased expression of RAB11FIP4 mRNA (PMID 27188386)
- [NOG protein co-treated with trichostatin A co-treated with dorsomorphin co-treated with 4-(5-benzo(1,3)dioxol-5-yl-4-pyridin-2-yl-1H-imidazol-2-yl)benzamide] results in increased expression of RAB13 mRNA (PMID 27188386)
- [NOG protein co-treated with trichostatin A co-treated with dorsomorphin co-treated with 4-(5-benzo(1,3)dioxol-5-yl-4-pyridin-2-yl-1H-imidazol-2-yl)benzamide] results in increased expression of RAB20 mRNA (PMID 27188386)
- [NOG protein co-treated with trichostatin A co-treated with dorsomorphin co-treated with 4-(5-benzo(1,3)dioxol-5-yl-4-pyridin-2-yl-1H-imidazol-2-yl)benzamide] results in increased expression of RAB25 mRNA (PMID 27188386)
- [NOG protein co-treated with trichostatin A co-treated with dorsomorphin co-treated with 4-(5-benzo(1,3)dioxol-5-yl-4-pyridin-2-yl-1H-imidazol-2-yl)benzamide] results in increased expression of RAB31 mRNA (PMID 27188386)
- [NOG protein co-treated with trichostatin A co-treated with dorsomorphin co-treated with 4-(5-benzo(1,3)dioxol-5-yl-4-pyridin-2-yl-1H-imidazol-2-yl)benzamide] results in increased expression of RAB3C mRNA (PMID 27188386)
- [NOG protein co-treated with trichostatin A co-treated with dorsomorphin co-treated with 4-(5-benzo(1,3)dioxol-5-yl-4-pyridin-2-yl-1H-imidazol-2-yl)benzamide] results in increased expression of RAB3GAP2 mRNA (PMID 27188386)
- [NOG protein co-treated with trichostatin A co-treated with dorsomorphin co-treated with 4-(5-benzo(1,3)dioxol-5-yl-4-pyridin-2-yl-1H-imidazol-2-yl)benzamide] results in increased expression of RABGAP1L mRNA (PMID 27188386)
- [NOG protein co-treated with trichostatin A co-treated with dorsomorphin co-treated with 4-(5-benzo(1,3)dioxol-5-yl-4-pyridin-2-yl-1H-imidazol-2-yl)benzamide] results in increased expression of RADX mRNA (PMID 27188386)
- [NOG protein co-treated with trichostatin A co-treated with dorsomorphin co-treated with 4-(5-benzo(1,3)dioxol-5-yl-4-pyridin-2-yl-1H-imidazol-2-yl)benzamide] results in increased expression of RASA3 mRNA (PMID 27188386)
- [NOG protein co-treated with trichostatin A co-treated with dorsomorphin co-treated with 4-(5-benzo(1,3)dioxol-5-yl-4-pyridin-2-yl-1H-imidazol-2-yl)benzamide] results in increased expression of RASEF mRNA (PMID 27188386)
- [NOG protein co-treated with trichostatin A co-treated with dorsomorphin co-treated with 4-(5-benzo(1,3)dioxol-5-yl-4-pyridin-2-yl-1H-imidazol-2-yl)benzamide] results in increased expression of RASGRP1 mRNA (PMID 27188386)
- [NOG protein co-treated with trichostatin A co-treated with dorsomorphin co-treated with 4-(5-benzo(1,3)dioxol-5-yl-4-pyridin-2-yl-1H-imidazol-2-yl)benzamide] results in increased expression of RASL12 mRNA (PMID 27188386)
- [NOG protein co-treated with trichostatin A co-treated with dorsomorphin co-treated with 4-(5-benzo(1,3)dioxol-5-yl-4-pyridin-2-yl-1H-imidazol-2-yl)benzamide] results in increased expression of RASSF3 mRNA (PMID 27188386)
- [NOG protein co-treated with trichostatin A co-treated with dorsomorphin co-treated with 4-(5-benzo(1,3)dioxol-5-yl-4-pyridin-2-yl-1H-imidazol-2-yl)benzamide] results in increased expression of RBFOX1 mRNA (PMID 27188386)
- [NOG protein co-treated with trichostatin A co-treated with dorsomorphin co-treated with 4-(5-benzo(1,3)dioxol-5-yl-4-pyridin-2-yl-1H-imidazol-2-yl)benzamide] results in increased expression of RBMS3 mRNA (PMID 27188386)
- [NOG protein co-treated with trichostatin A co-treated with dorsomorphin co-treated with 4-(5-benzo(1,3)dioxol-5-yl-4-pyridin-2-yl-1H-imidazol-2-yl)benzamide] results in increased expression of RBP1 mRNA (PMID 27188386)
- [NOG protein co-treated with trichostatin A co-treated with dorsomorphin co-treated with 4-(5-benzo(1,3)dioxol-5-yl-4-pyridin-2-yl-1H-imidazol-2-yl)benzamide] results in increased expression of RBPMS2 mRNA (PMID 27188386)
- [NOG protein co-treated with trichostatin A co-treated with dorsomorphin co-treated with 4-(5-benzo(1,3)dioxol-5-yl-4-pyridin-2-yl-1H-imidazol-2-yl)benzamide] results in increased expression of RCAN1 mRNA (PMID 27188386)
- [NOG protein co-treated with trichostatin A co-treated with dorsomorphin co-treated with 4-(5-benzo(1,3)dioxol-5-yl-4-pyridin-2-yl-1H-imidazol-2-yl)benzamide] results in increased expression of REEP5 mRNA (PMID 27188386)
- [NOG protein co-treated with trichostatin A co-treated with dorsomorphin co-treated with 4-(5-benzo(1,3)dioxol-5-yl-4-pyridin-2-yl-1H-imidazol-2-yl)benzamide] results in increased expression of RELL1 mRNA (PMID 27188386)
- [NOG protein co-treated with trichostatin A co-treated with dorsomorphin co-treated with 4-(5-benzo(1,3)dioxol-5-yl-4-pyridin-2-yl-1H-imidazol-2-yl)benzamide] results in increased expression of RELN mRNA (PMID 27188386)
- [NOG protein co-treated with trichostatin A co-treated with dorsomorphin co-treated with 4-(5-benzo(1,3)dioxol-5-yl-4-pyridin-2-yl-1H-imidazol-2-yl)benzamide] results in increased expression of RFTN2 mRNA (PMID 27188386)
- [NOG protein co-treated with trichostatin A co-treated with dorsomorphin co-treated with 4-(5-benzo(1,3)dioxol-5-yl-4-pyridin-2-yl-1H-imidazol-2-yl)benzamide] results in increased expression of RFX4 mRNA (PMID 27188386)
- [NOG protein co-treated with trichostatin A co-treated with dorsomorphin co-treated with 4-(5-benzo(1,3)dioxol-5-yl-4-pyridin-2-yl-1H-imidazol-2-yl)benzamide] results in increased expression of RGS5 mRNA (PMID 27188386)
- [NOG protein co-treated with trichostatin A co-treated with dorsomorphin co-treated with 4-(5-benzo(1,3)dioxol-5-yl-4-pyridin-2-yl-1H-imidazol-2-yl)benzamide] results in increased expression of RHBDF1 mRNA (PMID 27188386)
- [NOG protein co-treated with trichostatin A co-treated with dorsomorphin co-treated with 4-(5-benzo(1,3)dioxol-5-yl-4-pyridin-2-yl-1H-imidazol-2-yl)benzamide] results in increased expression of RHOB mRNA (PMID 27188386)
- [NOG protein co-treated with trichostatin A co-treated with dorsomorphin co-treated with 4-(5-benzo(1,3)dioxol-5-yl-4-pyridin-2-yl-1H-imidazol-2-yl)benzamide] results in increased expression of RHOBTB3 mRNA (PMID 27188386)
- [NOG protein co-treated with trichostatin A co-treated with dorsomorphin co-treated with 4-(5-benzo(1,3)dioxol-5-yl-4-pyridin-2-yl-1H-imidazol-2-yl)benzamide] results in increased expression of RHOJ mRNA (PMID 27188386)
- [NOG protein co-treated with trichostatin A co-treated with dorsomorphin co-treated with 4-(5-benzo(1,3)dioxol-5-yl-4-pyridin-2-yl-1H-imidazol-2-yl)benzamide] results in increased expression of RHOQ mRNA (PMID 27188386)
- [NOG protein co-treated with trichostatin A co-treated with dorsomorphin co-treated with 4-(5-benzo(1,3)dioxol-5-yl-4-pyridin-2-yl-1H-imidazol-2-yl)benzamide] results in increased expression of RIMS1 mRNA (PMID 27188386)
- [NOG protein co-treated with trichostatin A co-treated with dorsomorphin co-treated with 4-(5-benzo(1,3)dioxol-5-yl-4-pyridin-2-yl-1H-imidazol-2-yl)benzamide] results in increased expression of RIMS2 mRNA (PMID 27188386)
- [NOG protein co-treated with trichostatin A co-treated with dorsomorphin co-treated with 4-(5-benzo(1,3)dioxol-5-yl-4-pyridin-2-yl-1H-imidazol-2-yl)benzamide] results in increased expression of RIOX2 mRNA (PMID 27188386)
- [NOG protein co-treated with trichostatin A co-treated with dorsomorphin co-treated with 4-(5-benzo(1,3)dioxol-5-yl-4-pyridin-2-yl-1H-imidazol-2-yl)benzamide] results in increased expression of RIPK4 mRNA (PMID 27188386)
- [NOG protein co-treated with trichostatin A co-treated with dorsomorphin co-treated with 4-(5-benzo(1,3)dioxol-5-yl-4-pyridin-2-yl-1H-imidazol-2-yl)benzamide] results in increased expression of RND3 mRNA (PMID 27188386)
- [NOG protein co-treated with trichostatin A co-treated with dorsomorphin co-treated with 4-(5-benzo(1,3)dioxol-5-yl-4-pyridin-2-yl-1H-imidazol-2-yl)benzamide] results in increased expression of RNF43 mRNA (PMID 27188386)
- [NOG protein co-treated with trichostatin A co-treated with dorsomorphin co-treated with 4-(5-benzo(1,3)dioxol-5-yl-4-pyridin-2-yl-1H-imidazol-2-yl)benzamide] results in increased expression of ROR1 mRNA (PMID 27188386)
- [NOG protein co-treated with trichostatin A co-treated with dorsomorphin co-treated with 4-(5-benzo(1,3)dioxol-5-yl-4-pyridin-2-yl-1H-imidazol-2-yl)benzamide] results in increased expression of ROR2 mRNA (PMID 27188386)
- [NOG protein co-treated with trichostatin A co-treated with dorsomorphin co-treated with 4-(5-benzo(1,3)dioxol-5-yl-4-pyridin-2-yl-1H-imidazol-2-yl)benzamide] results in increased expression of RPL22L1 mRNA (PMID 27188386)
- [NOG protein co-treated with trichostatin A co-treated with dorsomorphin co-treated with 4-(5-benzo(1,3)dioxol-5-yl-4-pyridin-2-yl-1H-imidazol-2-yl)benzamide] results in increased expression of RPS24 mRNA (PMID 27188386)
- [NOG protein co-treated with trichostatin A co-treated with dorsomorphin co-treated with 4-(5-benzo(1,3)dioxol-5-yl-4-pyridin-2-yl-1H-imidazol-2-yl)benzamide] results in increased expression of RPS27 mRNA (PMID 27188386)
- [NOG protein co-treated with trichostatin A co-treated with dorsomorphin co-treated with 4-(5-benzo(1,3)dioxol-5-yl-4-pyridin-2-yl-1H-imidazol-2-yl)benzamide] results in increased expression of RPS6KA5 mRNA (PMID 27188386)
- [NOG protein co-treated with trichostatin A co-treated with dorsomorphin co-treated with 4-(5-benzo(1,3)dioxol-5-yl-4-pyridin-2-yl-1H-imidazol-2-yl)benzamide] results in increased expression of RRBP1 mRNA (PMID 27188386)
- [NOG protein co-treated with trichostatin A co-treated with dorsomorphin co-treated with 4-(5-benzo(1,3)dioxol-5-yl-4-pyridin-2-yl-1H-imidazol-2-yl)benzamide] results in increased expression of RREB1 mRNA (PMID 27188386)
- [NOG protein co-treated with trichostatin A co-treated with dorsomorphin co-treated with 4-(5-benzo(1,3)dioxol-5-yl-4-pyridin-2-yl-1H-imidazol-2-yl)benzamide] results in increased expression of RRS1 mRNA (PMID 27188386)
- [NOG protein co-treated with trichostatin A co-treated with dorsomorphin co-treated with 4-(5-benzo(1,3)dioxol-5-yl-4-pyridin-2-yl-1H-imidazol-2-yl)benzamide] results in increased expression of RUNX1T1 mRNA (PMID 27188386)
- [NOG protein co-treated with trichostatin A co-treated with dorsomorphin co-treated with 4-(5-benzo(1,3)dioxol-5-yl-4-pyridin-2-yl-1H-imidazol-2-yl)benzamide] results in increased expression of S100A10 mRNA (PMID 27188386)
- [NOG protein co-treated with trichostatin A co-treated with dorsomorphin co-treated with 4-(5-benzo(1,3)dioxol-5-yl-4-pyridin-2-yl-1H-imidazol-2-yl)benzamide] results in increased expression of S100A11 mRNA (PMID 27188386)
- [NOG protein co-treated with trichostatin A co-treated with dorsomorphin co-treated with 4-(5-benzo(1,3)dioxol-5-yl-4-pyridin-2-yl-1H-imidazol-2-yl)benzamide] results in increased expression of S100A6 mRNA (PMID 27188386)
- [NOG protein co-treated with trichostatin A co-treated with dorsomorphin co-treated with 4-(5-benzo(1,3)dioxol-5-yl-4-pyridin-2-yl-1H-imidazol-2-yl)benzamide] results in increased expression of S100B mRNA (PMID 27188386)
- [NOG protein co-treated with trichostatin A co-treated with dorsomorphin co-treated with 4-(5-benzo(1,3)dioxol-5-yl-4-pyridin-2-yl-1H-imidazol-2-yl)benzamide] results in increased expression of SAMD4A mRNA (PMID 27188386)
- [NOG protein co-treated with trichostatin A co-treated with dorsomorphin co-treated with 4-(5-benzo(1,3)dioxol-5-yl-4-pyridin-2-yl-1H-imidazol-2-yl)benzamide] results in increased expression of SAR1B mRNA (PMID 27188386)
- [NOG protein co-treated with trichostatin A co-treated with dorsomorphin co-treated with 4-(5-benzo(1,3)dioxol-5-yl-4-pyridin-2-yl-1H-imidazol-2-yl)benzamide] results in increased expression of SAT1 mRNA (PMID 27188386)
- [NOG protein co-treated with trichostatin A co-treated with dorsomorphin co-treated with 4-(5-benzo(1,3)dioxol-5-yl-4-pyridin-2-yl-1H-imidazol-2-yl)benzamide] results in increased expression of SBF2 mRNA (PMID 27188386)
- [NOG protein co-treated with trichostatin A co-treated with dorsomorphin co-treated with 4-(5-benzo(1,3)dioxol-5-yl-4-pyridin-2-yl-1H-imidazol-2-yl)benzamide] results in increased expression of SCFD2 mRNA (PMID 27188386)
